Target: CARS1
Organism: Homo sapiens
Identifier: P49589
Protein name: Cysteine--tRNA ligase, cytoplasmic

Regulation collected from pathway and interaction resources:
ATF4 (Cyclic AMP-dependent transcription factor ATF-4) induces transcription of CARS1 [ARACNe-GTEx, HOCOMOCO, JASPAR, ReMap, SIGNOR, DoRothEA confidence B; PMID 33384352]
CREB1 (Cyclic AMP-responsive element-binding protein 1) induces transcription of CARS1 [TFactS; PMID 14973073]
FOXP3 (Forkhead box protein P3) regulates transcription of CARS1 [HTRIdb; PMID 20554955]
Binding partners, no direction known: EEF1G [HINT, HPRD, Lit-BM-17, SPIKE; PMID 10908348, 33961781, 35271311, 26186194, 16189514]

Intercellular roles and location: intracellular